Butanoate metabolism in an organism that the file does not name
Subsystem of Published model iCR744, a genome-scale metabolic model of an organism that the file does not name. It holds 2 reactions and 2 genes.
The model file names no subsystems; reactions are grouped by the subsystem or pathway that their identifiers have in BiGG, VMH, KEGG or MetaCyc, so a group may be only a fragment of its pathway.

- btcoa + pi <=> butpi + coa in the cytoplasm. phosphate butyryltransferase (EC 2.3.1.19), encoded by Rfer_2974.
- co2 + h2o <=> h + hco3 in the cytoplasm. carbonate dehydratase (HCO3 equilibration reaction) (EC 4.2.1.1), encoded by Rfer_3841.